Organism: Homo sapiens

Regulation collected from pathway and interaction resources:
1. FOXP3 (Forkhead box protein P3) regulates transcription of [this gene product] [HTRIdb; PMID 20554955]

Intercellular roles and location: intracellular, transmembrane, transmembrane predicted

Target: FAM98B
Identifier: Q52LJ0
Protein name: tRNA splicing ligase complex subunit 3B